MXI1 (MAX interactor 1)
Signalling relations curated in SPIKE. Organism: Homo sapiens.

- Upstream: MYC activates (+) MXI1 by transcription regulation. MYC putative target genes [Zeller 2006, PMID 17093053]
- Interacts with: CDC20 [PMID 18022367]; MXI1 [PMID 18022367]; MXI1 [PMID 18022367]; IKBKE (IP) [PMID 17353931]; MAD1L1 (Y2H) [PMID 16189514]; ADAM17 (Y2H) [PMID 10527948]; DSTYK (IP) [PMID 17353931]; PTP4A3 (IP) [PMID 17353931]; MAX (IP) [PMID 16189514]; TNFRSF1B [PMID 14743216]; KIF1B (IP) [PMID 18022368]; EIF6 (IP) [PMID 17353931]